# SSH1
Organism: Homo sapiens
Identifier: Q8WYL5
Protein name: Protein phosphatase Slingshot homolog 1

Regulation collected from pathway and interaction resources:
PRKD1 (Serine/threonine-protein kinase D1) inhibits (majority of sources) or activates SSH1 [HPRD, PhosphoSite, REACH, RLIMS-P, SIGNOR, Sparser, iPTMnet, phosphoELM; PMID 15159416, 19329994, 19567672, 21525957, 23737525, 24840177, 24962708, 23153585, 23688773, 25266776, 26873625, 33324642, 21832093, 23841590]
CFL1 (Cofilin-1) activates SSH1 [Adhesome, HINT, HPRD, KEGG, SPIKE, Wang; PMID 10592173, 11832213, 12684437, 21525957, 25100728, 16713569]
PRKD2 (Serine/threonine-protein kinase D2) inhibits SSH1 [HPRD, PhosphoSite, RLIMS-P, SIGNOR, Sparser, iPTMnet, phosphoELM; PMID 21525957, 24840177, 21832093]
LIMK1 (LIM domain kinase 1) acts on SSH1 [Adhesome, IntAct, PhosphoPoint; PMID 11832213, 15660133]
PRKD3 (Serine/threonine-protein kinase D3) inhibits SSH1 [RLIMS-P, SIGNOR; PMID 24840177, 21832093]
YWHAQ (14-3-3 protein theta) inhibits SSH1 [HINT, IntAct, Wang; PMID 15660133, 19371722]
IRS4 (Insulin receptor substrate 4) activates SSH1 [SIGNOR; PMID 25100728]
PPP3CA (Protein phosphatase 3 catalytic subunit alpha) activates SSH1 [DEPOD, KEGG; PMID 15671020]
PPP3CB (Serine/threonine-protein phosphatase 2B catalytic subunit beta isoform) acts on SSH1 [DEPOD; PMID 15671020]
PPP3CC (Serine/threonine-protein phosphatase 2B catalytic subunit gamma isoform) acts on SSH1 [DEPOD; PMID 15671020]
Signalling regulators without a cited paper, each acts on SSH1: AKT1 [PhosphoSite, iPTMnet]; CAMK2D [iPTMnet]; LIMK2, PAK4 [PhosphoPoint]
Signalling regulators without a cited paper, each activates SSH1: CCN1 [KEGG]
AR (Androgen receptor) regulates transcription of SSH1 [HTRIdb; PMID 20610535]
MYCN (N-myc proto-oncogene protein) induces transcription of SSH1 [HTRI, HTRIdb, DoRothEA confidence D; PMID 16093321]
Phosphorylation at Ser99 by PRKD1 [SIGNOR; PMID 23841590]
Phosphorylation at Ser402 by PRKD1 [PhosphoSite, REACH, Sparser; PMID 23153585, 23688773]
Phosphorylation at Thr826 by AKT1 [PhosphoSite]
Phosphorylation at Ser937 by PRKD1 [HPRD, PhosphoSite, RLIMS-P, SIGNOR, phosphoELM; PMID 19329994, 19567672, 21525957]; PRKD2 [HPRD, PhosphoSite, SIGNOR, phosphoELM; PMID 21525957]
Phosphorylation at Ser978 by PRKD1 [PhosphoSite, REACH, RLIMS-P, SIGNOR, Sparser, phosphoELM; PMID 19329994, 19567672, 26873625, 33324642, 21832093]; PRKD2 [PhosphoSite, RLIMS-P, SIGNOR, Sparser, phosphoELM; PMID 24840177, 21832093]; PRKD3 [RLIMS-P, SIGNOR; PMID 24840177, 21832093]
Binding partners, no direction known: ACTB [Adhesome, BioGRID, HINT, HPRD, SPIKE; PMID 11832213, 33961781, 16513117]

Intercellular roles and location: intracellular